MNXR129458: amidase

Reaction: isobutyramide + hydroxylamine = Isobutyrylhydroxamic acid + NH4(+)
Not balanced or not checked.
EC numbers: 3.5.1.4 (amidase)

The same reaction in each source database:
- SABIO-RK 10122: Hydroxylamine + Isobutyramide = NH3 + Isobutyrylhydroxamic acid
